NR6A1 (Homo sapiens): relations recorded in Comparative Toxicogenomics Database
This database curates links between chemicals and genes. Its gene-to-gene pairs are inferred by rule, often only because both genes are linked to the same chemical, so the cited papers may not show a direct effect.

NR6A1 has its state changed by ALDH1A1 [PMID 16954206, 27793605]; ALDH1A2 [PMID 10862743, 12547725, 16166285, 16368932, 16818722, 16954206 and 4 more]; ALDH1A3 [PMID 16207763, 16836633, 16954206, 17473173, 17526768, 18831967 and 1 more]; CYP26A1 [PMID 16954206, 18059332]; CYP26B1 [PMID 16954206, 29379198]; HCAR2 [PMID 16386710, 16954206]; HCAR3 [PMID 16386710, 16954206]; HMOX1 [PMID 16954206, 21660147]; PPARG [PMID 16954206]; PTGDS [PMID 16386710, 16954206]; PTGS1 [PMID 16386710, 16954206]; RDH10 [PMID 16954206, 16982809]; SDR16C5 [PMID 16954206, 27793605].
NR6A1 is affected by 17beta-estradiol [PMID 31614463]; N(alpha)-methyl-L-tryptophan [PMID 31054353]; S-(1,2-dichlorovinyl)-L-cysteine [PMID 35811015]; aflatoxin B1 [PMID 27153756]; all-trans-retinoic acid [PMID 16954206]; aristolochic acid A [PMID 33212167]; benzo[a]pyrene [PMID 27901495]; bis(2-ethylhexyl) phthalate [PMID 31163220]; carbamazepine [PMID 24752500]; cortisol [PMID 21267416]; crocidolite asbestos [PMID 29523930]; cyclosporin A [PMID 25562108]; dexamethasone [PMID 19022236]; diazinon [PMID 22964155]; diclofenac [PMID 24752500]; dicrotophos [PMID 28302478]; disodium selenite [PMID 18175754]; lipopolysaccharide [PMID 35811015]; methylmercury chloride [PMID 23903816]; ozone [PMID 35430440]; paracetamol [PMID 29067470]; propanal [PMID 26079696]; resorcinol [PMID 22623647]; trichostatin A [PMID 28542535]; urethane [PMID 28818685].
NR6A1 is affected by valproic acid [PMID 25979313, 29154799].
NR6A1 is in a complex with CRIPTO; CRIPTO3.